Gene regulation of UDP-galactose synthesis and transport: potential rate-limiting processes in initiation of milk production in humans.
Gene regulation of UDP-galactose synthesis and transport: potential rate-limiting processes in initiation of milk production in humans. Mahmoud A. Mohammad, et al. Am J Physiol Endocrinol Metab. 2012 Aug 1;303(3):E365-E376. PMC3423122, F11

Proposed model for hormonal control of lactose synthesis utilizing prolactin receptor (PRLR) signaling canonical pathway curated using the ingenuity pathway analysis list and the fluorescence intensity of selected transcripts and lactose concentration. Green nodes indicate downregulated genes, whereas red nodes indicate the upregulated ones, and nos. represent the fold changes at 72 compared with 6 h. PRLR, signal transducer and activator of transcription (STAT1, -2, -3, and -5), the protein-tyrosine kinase oncogene family (FYN), p300-CBP coactivator family (p300-CBP), and interferon regulatory factor 1 (IRF1). According to our model, activation of STAT5 via PRLR leads to induction of mRNA expression of UGP2 and SLC35A2 (dashed lines) and consequently increases lactose synthesis. SOCS, suppressor of cytokine signaling; SHP2, SH2-containing protein tyrosine phosphatase 2; CEBP-β, CCAAT enhancer-binding protein-β; CBP, cAMP response element-binding protein binding protein; SP1, specificity protein 1.

Candidate Homo sapiens genes, from OCR of the figure and alias matching: PRLR, JAK2, STAT3, STAT1, UGP2, CEBPB, SP1, SLC35A2, EPO, IRF1
